S-adenosylmethioninamine biosynthesis in Xanthomonas campestris pv. campestris (strain 8004)

Class: Amine and polyamine biosynthesis

Sub-pathway: S-adenosylmethioninamine from S-adenosyl-L-methionine
Step 1 of 1: S-adenosylmethionine decarboxylase proenzyme, gene speD (XC_0487), UniProt Q4UZF5, EC 4.1.1.50
  S-adenosyl-L-methionine + H(+) = S-adenosyl 3-(methylsulfanyl)propylamine + CO2 [RHEA:15981]
  Cofactors: pyruvate
  Function: Catalyzes the decarboxylation of S-adenosylmethionine to S-adenosylmethioninamine (dcAdoMet), the propylamine donor required for the synthesis of the polyamines spermine and spermidine from the diamine putrescine.
  Evidence for the pathway: by sequence model
